Organism: Sulfurimonas denitrificans (strain ATCC 33889 / DSM 1251) (Thiomicrospira denitrificans (strain ATCC 33889 / DSM 1251))

Member: Bifunctional protein GlmU, gene glmU (Suden_1014), UniProt Q30RT9, EC 2.7.7.23, 2.3.1.157
  alpha-D-glucosamine 1-phosphate + acetyl-CoA = N-acetyl-alpha-D-glucosamine 1-phosphate + CoA + H(+) [RHEA:13725]
  N-acetyl-alpha-D-glucosamine 1-phosphate + UTP + H(+) = UDP-N-acetyl-alpha-D-glucosamine + diphosphate [RHEA:13509]
  Cofactors: Mg(2+)
  Location: Cytoplasm
  Function: Catalyzes the last two sequential reactions in the de novo biosynthetic pathway for UDP-N-acetylglucosamine (UDP-GlcNAc). The C-terminal domain catalyzes the transfer of acetyl group from acetyl coenzyme A to glucosamine-1-phosphate (GlcN-1-P) to produce N-acetylglucosamine-1-phosphate (GlcNAc-1-P), which is converted into UDP-GlcNAc by the transfer of uridine 5-monophosphate (from uridine 5-triphosphate), a reaction catalyzed by the N-terminal domain.
  Evidence for the pathway: by sequence model
Member: UDP-3-O-acylglucosamine N-acyltransferase 1, gene lpxD1 (Suden_1138), UniProt Q30RG5, EC 2.3.1.191
  a UDP-3-O-[(3R)-3-hydroxyacyl]-alpha-D-glucosamine + a (3R)-hydroxyacyl-[ACP] = a UDP-2-N,3-O-bis[(3R)-3-hydroxyacyl]-alpha-D-glucosamine + holo-[ACP] + H(+) [RHEA:53836]
  Function: Catalyzes the N-acylation of UDP-3-O-acylglucosamine using 3-hydroxyacyl-ACP as the acyl donor. Is involved in the biosynthesis of lipid A, a phosphorylated glycolipid that anchors the lipopolysaccharide to the outer membrane of the cell.
  Evidence for the pathway: by sequence model
Member: UDP-3-O-acylglucosamine N-acyltransferase 2, gene lpxD2 (Suden_1139), UniProt Q30RG4, EC 2.3.1.191
  a UDP-3-O-[(3R)-3-hydroxyacyl]-alpha-D-glucosamine + a (3R)-hydroxyacyl-[ACP] = a UDP-2-N,3-O-bis[(3R)-3-hydroxyacyl]-alpha-D-glucosamine + holo-[ACP] + H(+) [RHEA:53836]
  Function: Catalyzes the N-acylation of UDP-3-O-acylglucosamine using 3-hydroxyacyl-ACP as the acyl donor. Is involved in the biosynthesis of lipid A, a phosphorylated glycolipid that anchors the lipopolysaccharide to the outer membrane of the cell.
  Evidence for the pathway: by sequence model

Pathway: LPS lipid A biosynthesis (bacterial outer membrane biogenesis) in Sulfurimonas denitrificans (strain ATCC 33889 / DSM 1251) (Thiomicrospira denitrificans (strain ATCC 33889 / DSM 1251)).
